Riboflavin biosynthesis in Chlorobium limicola (strain DSM 245 / NBRC 103803 / 6330)

Class: Cofactor biosynthesis

Sub-pathway: 2-hydroxy-3-oxobutyl phosphate from D-ribulose 5-phosphate
Step 1 of 1: 3,4-dihydroxy-2-butanone 4-phosphate synthase, gene ribB (Clim_0178), UniProt B3EEP4, EC 4.1.99.12
  D-ribulose 5-phosphate = (2S)-2-hydroxy-3-oxobutyl phosphate + formate + H(+) [RHEA:18457]
  Cofactors: Mg(2+), Mn(2+)
  Evidence for the pathway: by sequence model

Sub-pathway: riboflavin from 2-hydroxy-3-oxobutyl phosphate and 5-amino-6-(D-ribitylamino)uracil
Step 1 of 2: 6,7-dimethyl-8-ribityllumazine synthase, gene ribH (Clim_2336), UniProt B3EHV0, EC 2.5.1.78
  (2S)-2-hydroxy-3-oxobutyl phosphate + 5-amino-6-(D-ribitylamino)uracil = 6,7-dimethyl-8-(1-D-ribityl)lumazine + phosphate + 2 H2O + H(+) [RHEA:26152]
  Evidence for the pathway: by sequence model
